Ru 360
Rattus norvegicus, Comparative Toxicogenomics Database, MeSH C112020

Ru 360 results in decreased activity of protein:
- Mcu (PMID 25911325)

Interactions in context:
- Ru 360 inhibits the reaction [Oxygen deficiency results in increased expression of DNM1L protein] (PMID 25911325)
- Ru 360 inhibits the reaction [Oxygen deficiency results in increased expression of FIS1 protein] (PMID 25911325)
- Ru 360 inhibits the reaction [Oxygen deficiency results in increased expression of MIEF1 protein] (PMID 25911325)

Effects on cell and tissue processes:
- Ru 360 inhibits the reaction [[Cadmium Chloride results in increased abundance of Cadmium] which results in decreased mitochondrion organization], in Cerebral Cortex, Neurons, Cells, Cultured, Mitochondria (PMID 33617915)
- Ru 360 inhibits the reaction [Oxygen deficiency results in increased positive regulation of mitochondrial calcium ion concentration], in Hippocampus, Neurons, Cells, Cultured (PMID 25911325)
